L-isoleucine biosynthesis in Cryptococcus deneoformans (strain JEC21 / ATCC MYA-565) (Cryptococcus neoformans var. neoformans serotype D)

Class: Amino-acid biosynthesis

Sub-pathway: L-isoleucine from 2-oxobutanoate
Step 1 of 4: Acetolactate synthase, mitochondrial, gene ILV2 (CNA02570), UniProt Q5KPJ5, EC 2.2.1.6
  2 pyruvate + H(+) = (2S)-2-acetolactate + CO2 [RHEA:25249]
  Cofactors: Mg(2+), thiamine diphosphate
  Location: Mitochondrion
